SynGO synapse annotation of Srgap3
Organism: Mus musculus
Type: Gene Ontology causal activity model
Rationale: Figure 5: "Endogenous WRP (SRGAP3) protein is expressed throughout the developmental time period of synaptogenesis (supplemental Fig. S3G). Thus the role of WRP during spinogenesis was tested in vitro (Fig. 5) by transfecting cultured neurons from WRPflox/flox mice with GFP-Cre and the soluble fill tdTomato at different time points and then performing image analysis to assess the effect on spine formation and development. ... Transfection of Cre at DIV5 (before dendritic filopodial formation) resulted in a 20% reduction in spine density (Fig. 5E-G). In contrast, transfection of Cre at DIV9 (after dendritic filopodia appear) had no significant effect on spine density (Fig. 5H-J). Together, these results strongly support the hypothesis that WRP is required during the early (filopodial) stages of spine development." Figure 6: WRP (SRGAP3) regulates mushroom spine development but not maintenance in vivo.. Experimental description: Results, Figure 6 legend: "Schematic depicting the Thy-1 GFP transgene crossed into the WRP WT, heterozygous (HET), and knock-out (KO mice."

Annotated activities:
1. activity of Srgap3 [cell-based assay, confocal microscopy, knockout: PMID 21325512]
   part of: regulation of postsynapse assembly (occurs in glutamatergic synapse (part of hippocampal formation)) [PMID 21325512]

Gene products: Srgap3